Curated chemical-gene interactions, Comparative Toxicogenomics Database (part 4 of 14)
Organism: Homo sapiens

- [the compound binds to and results in increased activity of AHR protein] promotes the reaction [AHR protein binds to BRCA1 promoter] (PMID 20631324)
- [[the compound binds to and results in increased activity of AHR protein] promotes the reaction [AHR protein binds to BRCA1 promoter]] inhibits the reaction [Estradiol results in increased expression of BRCA1 mRNA] (PMID 20631324)
- [[the compound binds to and results in increased activity of AHR protein] promotes the reaction [AHR protein binds to BRCA1 promoter]] inhibits the reaction [Estradiol results in increased expression of BRCA1 protein] (PMID 20631324)
- [the compound binds to and results in increased activity of AHR protein] which results in increased activity of CYP1A1 protein (PMID 11099636)
- [the compound binds to and results in increased activity of AHR protein] which results in increased expression of CYP1A1 mRNA (PMID 11064004, 14729655, 22553215)
- [the compound binds to and results in increased activity of AHR protein] which results in increased expression of CYP1A2 mRNA (PMID 14729655)
- [the compound binds to and results in increased activity of AHR protein] which results in increased expression of CYP1B1 mRNA (PMID 14729655, 27837168, 33263770)
- [the compound binds to and results in increased activity of AHR protein] which results in increased expression of UGT1A1 mRNA (PMID 33263770)
- [the compound binds to and results in increased activity of AHR protein] which results in increased susceptibility to benzo(c)phenanthrene (PMID 9168260)
- the compound binds to and results in increased activity of and results in increased localization of AHR protein (PMID 31225620, 9865727)
- the compound binds to and results in increased localization of and results in increased activity of AHR protein (PMID 1329656, 8390116)
- [the compound co-treated with AHR mRNA] affects the expression of ALDH3A1 mRNA (PMID 20619336)
- [the compound co-treated with AHR mRNA] affects the expression of CYP1A1 mRNA (PMID 20619336)
- [the compound co-treated with AHR mRNA] affects the expression of CYP1A2 mRNA (PMID 20619336)
- [the compound co-treated with AHR mRNA] affects the expression of CYP1B1 mRNA (PMID 20619336)
- [the compound co-treated with AHR mRNA] affects the expression of IL17RB mRNA (PMID 20619336)
- [the compound co-treated with AHR mRNA] affects the expression of MYOF mRNA (PMID 20619336)
- [the compound co-treated with AHR mRNA] affects the expression of SLC7A5 mRNA (PMID 20619336)
- [the compound co-treated with Oxygen deficiency] affects the localization of AHR protein (PMID 18072750)
- [the compound co-treated with Tretinoin] results in decreased expression of AHR mRNA (PMID 15075337)
- [the compound co-treated with trichostatin A] results in increased expression of AHR mRNA (PMID 37217010)
- the compound inhibits the reaction [AHR protein binds to CAD promoter] (PMID 16675542)
- the compound inhibits the reaction [AHR protein binds to CDK4 protein] (PMID 19917880)
- the compound inhibits the reaction [[AHR protein binds to CDK4 protein binds to CCND1 protein] which results in increased phosphorylation of RB1 protein] (PMID 19917880)
- the compound promotes the reaction [AHR gene SNP results in increased expression of CYP1A1 mRNA] (PMID 20817071)
- the compound promotes the reaction [AHR gene SNP results in increased expression of CYP1B1 mRNA] (PMID 20817071)
- the compound promotes the reaction [AHR protein binds to ARNT protein] (PMID 17823304, 8397410)
- the compound promotes the reaction [[AHR protein binds to ARNT protein] which binds to CTSD promoter] (PMID 11165043)
- the compound promotes the reaction [[AHR protein binds to ARNT protein] which binds to CYP1A1 enhancer] (PMID 11368516, 15313166)
- the compound promotes the reaction [[AHR protein binds to ARNT protein] which binds to CYP1A1 promoter] (PMID 17599377, 18541696, 27226639)
- the compound promotes the reaction [[AHR protein binds to ARNT protein] which binds to CYP1B1 enhancer] (PMID 12801909)
- the compound promotes the reaction [[AHR protein binds to ARNT protein] which binds to SPTLC2 promoter] (PMID 34097992)
- the compound promotes the reaction [[AHR protein binds to ARNT protein] which results in decreased expression of CTSD mRNA] (PMID 11165043)
- the compound promotes the reaction [[AHR protein binds to ARNT protein] which results in increased expression of CYP1A1 mRNA] (PMID 11368516, 12024042)
- the compound promotes the reaction [AHR protein binds to BRCA1 promoter] (PMID 16489025, 20631324, 22197621)
- the compound promotes the reaction [AHR protein binds to BRCA1 protein] (PMID 18259752)
- the compound promotes the reaction [AHR protein binds to CA12 gene] (PMID 19574409)
- the compound promotes the reaction [AHR protein binds to CCL1 promoter] (PMID 16679317)
- the compound promotes the reaction [[AHR protein binds to CCL5 enhancer] which results in increased expression of CCL5 mRNA] (PMID 12200463)
- the compound promotes the reaction [AHR protein binds to CCNG2 gene] (PMID 19574409)
- the compound promotes the reaction [AHR protein binds to CCNG2 promoter] (PMID 22596188)
- the compound promotes the reaction [AHR protein binds to CNR2 gene] (PMID 28681081)
- the compound promotes the reaction [AHR protein binds to CYP1A1 enhancer] (PMID 11042205, 17785579, 18842620)
- the compound promotes the reaction [AHR protein binds to CYP1A1 gene] (PMID 19574409, 24806346)
- the compound promotes the reaction [[AHR protein binds to CYP1A1 gene] which results in increased expression of CYP1A1 mRNA] (PMID 21835898)
- the compound promotes the reaction [AHR protein binds to CYP1A1 promoter] (PMID 10359656, 15964790, 16972788)
- the compound promotes the reaction [AHR protein binds to CYP1A2 enhancer] (PMID 17785579)
- the compound promotes the reaction [AHR protein binds to CYP1B1 enhancer] (PMID 17785579, 18842620, 19376845)
- the compound promotes the reaction [AHR protein binds to CYP1B1 gene] (PMID 19574409, 24806346)
- the compound promotes the reaction [AHR protein binds to CYP1B1 promoter] (PMID 19460354, 20817071, 20846786)
- the compound promotes the reaction [AHR protein binds to ESR1 gene] (PMID 19574409)
- the compound promotes the reaction [AHR protein binds to ESR1 protein] (PMID 12612060)
- the compound promotes the reaction [AHR protein binds to FLG gene] (PMID 21835898)
- the compound promotes the reaction [[AHR protein binds to FLG gene] which results in increased expression of FLG mRNA] (PMID 21835898)
- the compound promotes the reaction [AHR protein binds to FOXA1 protein] (PMID 22596188)
- the compound promotes the reaction [AHR protein binds to FOXA1 protein binds to NR3C1 protein] (PMID 22596188)
- the compound promotes the reaction [[[AHR protein binds to FOXA1 protein] which binds to CCNG2 promoter] which results in increased expression of CCNG2 mRNA] (PMID 22596188)
- the compound promotes the reaction [AHR protein binds to FOXN4 gene] (PMID 19574409)
- the compound promotes the reaction [AHR protein binds to GREB1 gene] (PMID 19574409)
- the compound promotes the reaction [AHR protein binds to GREB1 promoter] (PMID 24299737)
- the compound promotes the reaction [AHR protein binds to HOXC10 gene] (PMID 19574409)
- the compound promotes the reaction [AHR protein binds to HSPB1 promoter] (PMID 11174852)
- the compound promotes the reaction [[AHR protein binds to HSPB1 promoter] which results in decreased expression of HSPB1 mRNA] (PMID 11174852)
- the compound promotes the reaction [AHR protein binds to HSPB8 promoter] (PMID 22071320)
- the compound promotes the reaction [AHR protein binds to IL33 promoter] (PMID 31093659)
- the compound promotes the reaction [AHR protein binds to ITPR1 gene] (PMID 19574409)
- the compound promotes the reaction [AHR protein binds to LAMA4 gene] (PMID 28681081)
- the compound promotes the reaction [[[AHR protein binds to NCOA3 protein binds to FOXA1 protein] which binds to CCNG2 promoter] which results in increased expression of CCNG2 mRNA] (PMID 22596188)
- the compound promotes the reaction [[[AHR protein binds to NCOA3 protein binds to FOXA1 protein] which binds to CCNG2 promoter] which results in increased expression of CCNG2 protein] (PMID 22596188)
- the compound promotes the reaction [AHR protein binds to NR3C1 protein] (PMID 22596188)
- the compound promotes the reaction [AHR protein binds to PROX1 gene] (PMID 19574409)
- the compound promotes the reaction [AHR protein binds to PTGS2 promoter] (PMID 18001219, 19056653)
- the compound promotes the reaction [AHR protein binds to PTPN6 promoter] (PMID 27546522)
- the compound promotes the reaction [[AHR protein binds to RELB protein] which binds to CCL1 promoter] (PMID 17900530)
- the compound promotes the reaction [[AHR protein binds to RELB protein] which binds to CXCL13 promoter] (PMID 17900530)
- the compound promotes the reaction [[AHR protein binds to RELB protein] which binds to CXCL8 promoter] (PMID 17823304)
- the compound promotes the reaction [[AHR protein binds to RELB protein] which binds to IRF3 promoter] (PMID 17900530)
- the compound promotes the reaction [[AHR protein binds to RELB protein] which binds to TNFSF13B promoter] (PMID 17900530)
- the compound promotes the reaction [AHR protein binds to RERG gene] (PMID 19574409)
- the compound promotes the reaction [AHR protein binds to RFTN1 gene] (PMID 28681081)
- the compound promotes the reaction [AHR protein binds to SNAI2 promoter] (PMID 24154488, 26971374)
- the compound promotes the reaction [AHR protein binds to SNAI2 protein] (PMID 26971374)
- the compound promotes the reaction [AHR protein binds to SOD1 promoter] (PMID 11589571)
- the compound promotes the reaction [AHR protein binds to SORL1 gene] (PMID 19574409)
- the compound promotes the reaction [AHR protein binds to TARDBP promoter] (PMID 28476168)
- the compound promotes the reaction [AHR protein binds to TFF1 promoter] (PMID 22071320, 22235307, 24299737)
- the compound promotes the reaction [AHR protein binds to TIPARP 3' UTR] (PMID 19574409)
- the compound promotes the reaction [AHR protein binds to TIPARP promoter] (PMID 29274782)
- the compound promotes the reaction [AHR protein binds to TSKU promoter] (PMID 22071320)
- the compound promotes the reaction [[AHR protein binds to UGT1A1 enhancer] which results in increased expression of UGT1A1 mRNA] (PMID 12566446)
- the compound promotes the reaction [AHR protein binds to UGT1A1 promoter] (PMID 16399344, 17256720)
- the compound promotes the reaction [AHR protein binds to UGT1A6 5' UTR] (PMID 12948865)
- the compound promotes the reaction [[AHR protein binds to UGT1A6 5' UTR] which results in increased expression of UGT1A6 mRNA] (PMID 12948865)
- the compound promotes the reaction [AHR protein mutant form binds to CYP1A1 promoter] (PMID 21703235)
- the compound promotes the reaction [AHR protein results in increased expression of CCL5 mRNA] (PMID 12200463)
- the compound promotes the reaction [AHR protein results in increased expression of CCL5 protein] (PMID 12200463)
- the compound promotes the reaction [AHR protein SNP binds to CYP1A1 promoter] (PMID 20817071)
- the compound promotes the reaction [AHR protein SNP binds to CYP1B1 promoter] (PMID 20817071)
- the compound promotes the reaction [AHR results in increased expression of CYP1A1 mRNA] (PMID 20817071)
- the compound promotes the reaction [AHR results in increased expression of CYP1B1 mRNA] (PMID 20817071)
- the compound promotes the reaction [Estradiol promotes the reaction [AHR protein binds to CYP1B1 promoter]] (PMID 24299737)
- the compound promotes the reaction [Estradiol promotes the reaction [AHR protein binds to GREB1 promoter]] (PMID 24299737)
- the compound promotes the reaction [Estradiol promotes the reaction [AHR protein binds to TFF1 promoter]] (PMID 24299737)
- the compound results in decreased expression of and affects the localization of AHR protein (PMID 24161444)
- [the compound results in decreased sumoylation of AHR protein] which results in increased ubiquitination of AHR protein (PMID 22495806)
- [[the compound results in decreased sumoylation of AHR protein] which results in increased ubiquitination of AHR protein] which results in decreased stability of AHR protein (PMID 22495806)
- [the compound results in increased activity of AHR mRNA] which results in increased expression of PRKN protein (PMID 38437907)
- the compound results in increased activity of [AHR protein binds to ARNT protein] (PMID 11294989, 11368516, 12024042)
- [the compound results in increased activity of AHR protein] which results in increased expression of AQP3 mRNA (PMID 26454884)
- [the compound results in increased activity of AHR protein] which results in increased expression of AQP3 protein (PMID 26454884)
- [the compound results in increased activity of AHR protein] which results in increased expression of CCL1 mRNA (PMID 17900530)
- [the compound results in increased activity of AHR protein] which results in increased expression of CXCL13 mRNA (PMID 17900530)
- [the compound results in increased activity of AHR protein] which results in increased expression of CXCL8 mRNA (PMID 17823304)
- [the compound results in increased activity of AHR protein] which results in increased expression of CXCL8 protein (PMID 17823304)
- [the compound results in increased activity of AHR protein] which results in increased expression of CYP1A1 protein (PMID 11294989)
- [the compound results in increased activity of AHR protein] which results in increased expression of IL1B mRNA (PMID 14993811)
- [the compound results in increased activity of AHR protein] which results in increased expression of IRF3 mRNA (PMID 17900530)
- [the compound results in increased activity of AHR protein] which results in increased expression of PRKN protein (PMID 38437907)
- [the compound results in increased activity of AHR protein] which results in increased expression of TNFSF13B mRNA (PMID 17900530)
- [the compound results in increased activity of AHR protein] which results in increased secretion of CXCL8 protein (PMID 17823304)
- the compound results in increased activity of and results in increased degradation of AHR protein (PMID 22344700)
- the compound results in increased activity of and results in increased localization of AHR protein (PMID 10822009, 38437907)
- the compound results in increased degradation of and results in decreased expression of AHR protein (PMID 15385644)
- the compound results in increased expression of and results in increased localization of AHR protein (PMID 33027880)
- the compound results in increased localization of and results in increased activity of AHR protein (PMID 8396892)
- Tetradecanoylphorbol Acetate affects the reaction [the compound results in increased localization of and results in increased activity of AHR protein] (PMID 8396892)
- [Tetradecanoylphorbol Acetate co-treated with the compound] results in increased expression of AHR mRNA (PMID 9706865)
- Thymol inhibits the reaction [the compound results in increased activity of AHR protein] (PMID 29191726)
- TIPARP mutant form inhibits the reaction [the compound results in increased degradation of AHR protein] (PMID 24806346)
- Triiodothyronine promotes the reaction [the compound results in increased expression of AHR mRNA] (PMID 28478156)
- TXN protein inhibits the reaction [the compound results in increased expression of AHR mRNA] (PMID 11462148)
- U 0126 inhibits the reaction [the compound results in increased degradation of AHR protein] (PMID 15572374)
- U 0126 promotes the reaction [the compound affects the localization of AHR protein] (PMID 15572374)
- 2-methyl-2H-pyrazole-3-carboxylic acid (2-methyl-4-o-tolylazophenyl)amide inhibits the reaction [the compound results in increased expression of AHRR mRNA] (PMID 29704546, 29738842)
- Arecoline inhibits the reaction [the compound results in increased expression of AHRR mRNA] (PMID 17234337)
- CL 075 promotes the reaction [the compound results in increased expression of AHRR mRNA] (PMID 27783115)
- KN 93 inhibits the reaction [the compound results in increased expression of AHRR mRNA] (PMID 18089838)
- N-(2-(3H-indol-3-yl)ethyl)-9-isopropyl-2-(5-methyl-3-pyridyl)purin-6-amine inhibits the reaction [the compound results in increased expression of AHRR mRNA] (PMID 21493753)
- the compound promotes the reaction [AHRR protein binds to CYP1A1 gene] (PMID 24806346)
- the compound promotes the reaction [AHRR protein binds to CYP1B1 gene] (PMID 24806346)
- the compound promotes the reaction [AHRR protein binds to MAP2K7 gene] (PMID 28681081)
- the compound promotes the reaction [AHRR protein binds to PNPO gene] (PMID 28681081)
- the compound promotes the reaction [AHRR protein binds to RPL22 gene] (PMID 28681081)
- the compound promotes the reaction [AHRR protein binds to XRCC6 gene] (PMID 28681081)
- TIPARP mutant form promotes the reaction [the compound results in increased expression of AHRR mRNA] (PMID 24806346)
- [Endosulfan co-treated with the compound] results in decreased expression of AHSG mRNA (PMID 26159488)
- [the compound co-treated with 2-methyl-2H-pyrazole-3-carboxylic acid (2-methyl-4-o-tolylazophenyl)amide] results in increased expression of AJUBA mRNA (PMID 29704546)
- Cycloheximide inhibits the reaction [the compound results in decreased expression of AKAP5 mRNA] (PMID 11007951)
- Cycloheximide inhibits the reaction [the compound results in decreased expression of AKAP6 mRNA] (PMID 11007951)
- [Estradiol co-treated with the compound] results in decreased expression of AKR1C1 mRNA (PMID 19619570)
- [Estradiol co-treated with the compound] results in decreased expression of AKR1C2 mRNA (PMID 19619570)
- [Estradiol co-treated with the compound] results in increased expression of AKR1C3 mRNA (PMID 19619570)
- 2-(4-morpholinyl)-8-phenyl-4H-1-benzopyran-4-one inhibits the reaction [the compound results in increased phosphorylation of AKT1 protein] (PMID 27312872)
- 3'-methoxy-4'-nitroflavone inhibits the reaction [the compound results in increased phosphorylation of and results in increased activity of AKT1 protein] (PMID 12668121)
- EGFR protein promotes the reaction [the compound results in increased phosphorylation of and results in increased activity of AKT1 protein] (PMID 11309286)
- RTKI cpd inhibits the reaction [the compound results in increased phosphorylation of and results in increased activity of AKT1 protein] (PMID 11309286)
- [the compound co-treated with 2-methyl-2H-pyrazole-3-carboxylic acid (2-methyl-4-o-tolylazophenyl)amide] results in decreased expression of AKT1 mRNA (PMID 29704546)
- the compound inhibits the reaction [[CD40LG protein co-treated with IL2 protein co-treated with IL6 protein co-treated with IL10 protein] affects the activity of AKT1 protein] (PMID 21807014)
- the compound results in increased phosphorylation of and results in increased activity of AKT1 protein (PMID 11309286, 12668121)
- [Estradiol co-treated with the compound] results in increased expression of ALCAM mRNA (PMID 19619570)
- [Estradiol co-treated with the compound] results in increased expression of ALDH1A3 mRNA (PMID 19619570)
- [the compound co-treated with Cycloheximide] results in increased expression of ALDH1A3 mRNA (PMID 19684285)
- the compound inhibits the reaction [the compound results in increased expression of ALDH1A3 mRNA] (PMID 29704546)
- [Triiodothyronine co-treated with the compound] results in increased expression of ALDH1A3 mRNA (PMID 14761676)
- [Endosulfan co-treated with the compound] results in increased expression of ALDH3A1 mRNA (PMID 26159488)
- [Estradiol co-treated with the compound] results in increased expression of ALDH3A1 mRNA (PMID 19619570)
- [the compound co-treated with Cycloheximide] results in increased expression of ALDH3A2 mRNA (PMID 19684285)
- [Estradiol co-treated with the compound] results in increased expression of ALDH4A1 mRNA (PMID 19619570)
- [Endosulfan co-treated with the compound] results in decreased expression of ALDOB mRNA (PMID 26159488)
- Cycloheximide inhibits the reaction [the compound results in decreased expression of ALOX5AP mRNA] (PMID 11007951)
- [Endosulfan co-treated with the compound] results in increased expression of ALPP mRNA (PMID 26159488)
- Cycloheximide inhibits the reaction [the compound results in decreased expression of AMHR2 mRNA] (PMID 11007951)
- [Estradiol co-treated with the compound] results in decreased expression of AMIGO2 mRNA (PMID 19619570)
- [Endosulfan co-treated with the compound] results in decreased expression of ANG mRNA (PMID 26159488)
- [Estradiol co-treated with the compound] results in decreased expression of ANG mRNA (PMID 19619570)
- 2-methyl-2H-pyrazole-3-carboxylic acid (2-methyl-4-o-tolylazophenyl)amide inhibits the reaction [the compound results in increased expression of ANGPTL4 mRNA] (PMID 23625689)
- [Endosulfan co-treated with the compound] results in decreased expression of ANGPTL5 mRNA (PMID 26159488)
- Cycloheximide inhibits the reaction [the compound results in decreased expression of ANK2 mRNA] (PMID 11007951)
- 2-methyl-2H-pyrazole-3-carboxylic acid (2-methyl-4-o-tolylazophenyl)amide inhibits the reaction [the compound results in decreased expression of ANKRD1 mRNA] (PMID 29704546)
- [the compound co-treated with 2-methyl-2H-pyrazole-3-carboxylic acid (2-methyl-4-o-tolylazophenyl)amide] results in increased expression of ANKRD1 mRNA (PMID 29704546)
- [the compound co-treated with Cycloheximide] results in increased expression of ANKRD27 mRNA (PMID 19684285)
- 2-methyl-2H-pyrazole-3-carboxylic acid (2-methyl-4-o-tolylazophenyl)amide inhibits the reaction [the compound results in increased expression of ANXA10 mRNA] (PMID 23625689)
- [Endosulfan co-treated with the compound] results in decreased expression of ANXA13 mRNA (PMID 26159488)
- [Estradiol co-treated with the compound] results in decreased expression of AOX1 mRNA (PMID 19619570)
- [the compound co-treated with Cycloheximide] results in decreased expression of APAF1 mRNA (PMID 19684285)
- [Estradiol co-treated with the compound] results in increased expression of APOD mRNA (PMID 19619570)
- Resveratrol inhibits the reaction [the compound results in increased expression of AQP3 mRNA] (PMID 26454884)
- [Endosulfan co-treated with the compound] results in decreased expression of AQP9 mRNA (PMID 26159488)
- FHL2 protein affects the reaction [[Dihydrotestosterone co-treated with the compound] results in increased activity of AR protein] (PMID 19815066)
- [FHL2 protein co-treated with the compound] inhibits the reaction [Dihydrotestosterone results in increased activity of AR protein] (PMID 19815066)
- SRC protein promotes the reaction [[Dihydrotestosterone co-treated with the compound] results in increased activity of AR protein] (PMID 19815066)
- the compound inhibits the reaction [Dihydrotestosterone binds to and results in increased activity of AR protein] (PMID 10696776)
- the compound inhibits the reaction [Dihydrotestosterone results in increased activity of AR protein] (PMID 15026081)
- the compound inhibits the reaction [Dihydrotestosterone results in increased expression of AR protein] (PMID 15026081)
- the compound inhibits the reaction [Estradiol results in increased activity of AR protein] (PMID 15026081)
- the compound inhibits the reaction [Estradiol results in increased expression of AR protein] (PMID 15026081)
- 2-methyl-2H-pyrazole-3-carboxylic acid (2-methyl-4-o-tolylazophenyl)amide inhibits the reaction [[the compound co-treated with IL1B protein] results in increased expression of AREG mRNA] (PMID 23625689)
- 2-methyl-2H-pyrazole-3-carboxylic acid (2-methyl-4-o-tolylazophenyl)amide inhibits the reaction [the compound results in increased secretion of AREG protein] (PMID 23625689)
- AREG mutant form inhibits the reaction [the compound results in increased expression of CYP1A1 mRNA] (PMID 23625689)
- [AREG protein co-treated with EREG protein co-treated with TGFA protein] affects the reaction [the compound results in increased activity of MAPK1 protein] (PMID 27117977)
- [AREG protein co-treated with EREG protein co-treated with TGFA protein] affects the reaction [the compound results in increased activity of MAPK3 protein] (PMID 27117977)
- batimastat inhibits the reaction [the compound results in increased secretion of AREG protein] (PMID 27117977)
- [the compound co-treated with IL1B protein] results in increased expression of AREG mRNA (PMID 23625689)
- [Endosulfan co-treated with the compound] results in decreased expression of ARG1 mRNA (PMID 26159488)
- [Estradiol co-treated with the compound] results in increased expression of ARHGEF26 mRNA (PMID 19619570)
- [the compound co-treated with 2-methyl-2H-pyrazole-3-carboxylic acid (2-methyl-4-o-tolylazophenyl)amide] results in decreased expression of ARHGEF39 mRNA (PMID 29704546)
- [the compound co-treated with Cycloheximide] results in increased expression of ARMC5 mRNA (PMID 19684285)
- [Endosulfan co-treated with the compound] results in increased expression of ARMC9 mRNA (PMID 26159488)
- 3,3',4,5'-tetrahydroxystilbene inhibits the reaction [the compound promotes the reaction [ARNT protein binds to CYP1A1 enhancer]] (PMID 20846786)
- 3,3',4,5'-tetrahydroxystilbene inhibits the reaction [the compound promotes the reaction [ARNT protein binds to CYP1B1 enhancer]] (PMID 20846786)
- Apigenin inhibits the reaction [the compound results in increased phosphorylation of ARNT protein] (PMID 20450880)
- ARNT gene mutant form inhibits the reaction [the compound promotes the reaction [Estradiol results in decreased expression of ESR1 protein]] (PMID 24299737)
- ARNT gene mutant form inhibits the reaction [the compound results in increased expression of CYP1A1 mRNA] (PMID 24299737)
- ARNT gene mutant form inhibits the reaction [the compound results in increased expression of CYP1B1 mRNA] (PMID 24299737)
- ARNT mutant form inhibits the reaction [[IL1B protein co-treated with the compound] results in increased expression of IL6 mRNA] (PMID 20511231)
- ARNT mutant form inhibits the reaction [the compound results in increased expression of CYP1A1 mRNA] (PMID 20511231)
- ARNT protein affects the reaction [the compound promotes the reaction [BRCA1 protein binds to CYP1B1 promoter]] (PMID 16567799)
- ARNT protein affects the reaction [the compound results in decreased expression of NPC1 protein] (PMID 19131362)
- ARNT protein affects the reaction [the compound results in increased expression of CYP1A1 mRNA] (PMID 19147701)
- ARNT protein promotes the reaction [the compound inhibits the reaction [the compound results in increased expression of CTSD mRNA]] (PMID 11165043)
- ARNT protein promotes the reaction [the compound results in decreased expression of CYP2E1 mRNA] (PMID 28673560)
- ARNT protein promotes the reaction [the compound results in decreased expression of G6PC1 mRNA] (PMID 31520823)
- ARNT protein promotes the reaction [the compound results in decreased expression of SLC2A2 mRNA] (PMID 31520823)
- epigallocatechin gallate inhibits the reaction [the compound results in increased phosphorylation of ARNT protein] (PMID 20450880)
- Estradiol promotes the reaction [the compound promotes the reaction [ARNT protein binds to CYP1A1 promoter]] (PMID 16675542)
- Estradiol promotes the reaction [the compound promotes the reaction [ARNT protein binds to CYP1B1 promoter]] (PMID 24299737)
- Estradiol promotes the reaction [the compound promotes the reaction [ARNT protein binds to TFF1 promoter]] (PMID 22235307, 24299737)
- kaempferol inhibits the reaction [the compound promotes the reaction [ARNT protein binds to CYP1A1 enhancer]] (PMID 20846786)
- kaempferol inhibits the reaction [the compound promotes the reaction [ARNT protein binds to CYP1A1 promoter]] (PMID 20846786)
- kaempferol inhibits the reaction [the compound promotes the reaction [ARNT protein binds to CYP1B1 enhancer]] (PMID 20846786)
- kaempferol inhibits the reaction [the compound promotes the reaction [ARNT protein binds to CYP1B1 promoter]] (PMID 20846786)
- kaempferol inhibits the reaction [the compound results in increased phosphorylation of ARNT protein] (PMID 20450880)
- naringenin inhibits the reaction [the compound results in increased phosphorylation of ARNT protein] (PMID 20450880)
- Resveratrol inhibits the reaction [the compound promotes the reaction [ARNT protein binds to CYP1A1 enhancer]] (PMID 19376845, 20846786)
- Resveratrol inhibits the reaction [the compound promotes the reaction [ARNT protein binds to CYP1A1 promoter]] (PMID 20846786)
- Resveratrol inhibits the reaction [the compound promotes the reaction [ARNT protein binds to CYP1B1 enhancer]] (PMID 19376845, 20846786)
- Resveratrol inhibits the reaction [the compound promotes the reaction [ARNT protein binds to CYP1B1 promoter]] (PMID 20846786)
- [the compound co-treated with Tretinoin] results in decreased expression of ARNT mRNA (PMID 15075337)
- the compound promotes the reaction [ARNT protein binds to CYP1A1 enhancer] (PMID 19376845, 20846786, 22235307)
- the compound promotes the reaction [ARNT protein binds to CYP1A1 gene] (PMID 24806346)
- the compound promotes the reaction [ARNT protein binds to CYP1A1 promoter] (PMID 16567799, 16972788, 20846786)
- the compound promotes the reaction [ARNT protein binds to CYP1B1 enhancer] (PMID 19376845, 20846786)
- the compound promotes the reaction [ARNT protein binds to CYP1B1 gene] (PMID 24806346)
- the compound promotes the reaction [ARNT protein binds to CYP1B1 promoter] (PMID 16567799, 20846786, 21703235)
- the compound promotes the reaction [ARNT protein binds to HSPB8 promoter] (PMID 22071320)

Compound: Tetrachlorodibenzodioxin (MeSH D013749)
